Fatty acid beta-oxidation in Neurospora crassa (strain ATCC 24698 / 74-OR23-1A / CBS 708.71 / DSM 1257 / FGSC 987)

Class: Lipid metabolism

Member: Peroxisomal hydratase-dehydrogenase-epimerase, gene fox-2, UniProt Q01373, EC 4.2.1.119, 1.1.1.n12
  a (3R)-3-hydroxyacyl-CoA = a (2E)-enoyl-CoA + H2O [RHEA:26526]
  a (3R)-3-hydroxyacyl-CoA + NAD(+) = a 3-oxoacyl-CoA + NADH + H(+) [RHEA:32711]
  Location: Peroxisome
